Organism: Mus musculus

Ligands in cell-cell communication lists:
Csf2 (Granulocyte-macrophage colony-stimulating factor): listed by Baccin 2020, Cain 2020, LIANA mouse consensus, NicheNet v1, OmniPath ligrecextra, Skelly 2018, Yuzwa 2016; predicted; Cytokine; secreted ligand; curators' verdict: not expressed; PMID 7957082
Il3 (Interleukin-3): listed by Baccin 2020, Cain 2020, CellTalkDB, Ding 2016, Yuzwa 2016; Interleukin; secreted ligand; curators' verdict: not expressed; PMID 29374162, 11700046, 9278420, 8649415
Il5 (Interleukin-5): listed by NicheNet v1; predicted
Pik3cb (Phosphatidylinositol 4,5-bisphosphate 3-kinase catalytic subunit beta isoform): listed by NicheNet v1; predicted

Receptor: Il3ra
Protein name: Interleukin-3 receptor subunit alpha